(2-isopropyl-5-methylcyclohexyl) diphenylphosphine oxide
Homo sapiens, Comparative Toxicogenomics Database, MeSH C507236

Effects on cell and tissue processes:
- (2-isopropyl-5-methylcyclohexyl) diphenylphosphine oxide inhibits the reaction [Isoproterenol results in increased vasodilation], in Coronary Vessels, Arterioles (PMID 29161755)
